EC 2.4.1.83: dolichyl-phosphate beta-D-mannosyltransferase (BRENDA) (part 2 of 3)
Reaction: GDP-alpha-D-mannose + dolichyl phosphate = GDP + dolichyl beta-D-mannosyl phosphate

Protein in Pyrococcus furiosus: PF0058 (Q8U4M3) [Gandini 2017]
Reaction and mechanism in Pyrococcus furiosus: GDP-alpha-D-mannose + dolichyl phosphate = GDP + dolichyl beta-D-mannosyl phosphate (catalytic mechanism of PfDPMS, overview. Catalytic mechanism of the transfer reaction, nucleophilic attack by the Dol-P phosphate oxygen on the mannosyl C1 carbon yields GDP and Dol-P-Man. Asp91 and Gln93 coordinate the GDP-Man diphosphate groups via the metal ion, while the key side chains for positioning the Dol-P phosphate group for mannosyl transfer are Ser135 and Arg117. The Dol-P phosphate group is pre-activated for nucleophilic attack, and not dependent on a catalytic base for activation) [Gandini 2017]
Natural substrates and products in Pyrococcus furiosus: GDP-alpha-D-mannose + dolichyl phosphate -> GDP + dolichyl beta-D-mannosyl phosphate [Gandini 2017]
Substrates and products in Pyrococcus furiosus: GDP-alpha-D-mannose + dolichyl phosphate -> GDP + dolichyl beta-D-mannosyl phosphate (GDP-alpha-D-mannose binding structure analysis, overview) [Gandini 2017]
Metals and ions in Pyrococcus furiosus: Ca2+ (can substitute for Mg2+) [Gandini 2017]; Mg2+ (required, binding structure analysis, overview) [Gandini 2017]; Mn2+ (can substitute for Mg2+, binding structure analysis, overview) [Gandini 2017]
Function in Pyrococcus furiosus: evolution (PfDPMS is a membrane enzymes of the GT2 family. All known bona fide DPMSs use GDP-Man as donor substrate. Proposed model of substrate binding and product release) [Gandini 2017]; malfunction (failure to produce or utilize dolichyl mannosyl phosphate compromises organism viability) [Gandini 2017]; metabolism (the enzyme is involved in dolichylphosphate mannose biosynthesis) [Gandini 2017]; structure-function analysis, and structural comparison with related enzymes, detailed overview. The IF helices IFH1 and IFH2 are important for activity [Gandini 2017]; physiological function (the membrane protein dolichylphosphate mannose synthase (DPMS) catalyzes the reaction whereby mannose is transferred from GDP-mannose to the dolichol carrier dolichyl phosphate (Dol-P), to yield dolichyl mannosyl phosphate (Dol-P-Man). Lipid binding couples to movements of interface helices, metal binding, and acceptor loop dynamics to control critical events leading to Dol-P-Man synthesis) [Gandini 2017]
Localisation in Pyrococcus furiosus: membrane (DPMS is an integral membrane protein) [Gandini 2017]
Variants in Pyrococcus furiosus: generation of a PfDPMS truncation variant DELTA230-352 which includes only the catalytic domain [Gandini 2017]
pH optimum in Pyrococcus furiosus: 7.5 (assay at) [Gandini 2017]
Temperature optimum in Pyrococcus furiosus: 75 °C (assay at) [Gandini 2017]
Crystal structure in Pyrococcus furiosus: purified PfDPMS with bound GDP-Man and Mn2+ and with bound GDP and Mg2+, and acceptor substrate Dol55-P, sitting drop vapor diffusion method, 15-20 mg/ml protein is mixed with 5 mM MgCl2 or MnCl2 and either 5 mM GDP or GDP-Man in 50 mM HEPES, pH 7.5, 150 mM NaCl, 10% v/v glycerol, and 0.05% LDAO, the protein solution is mixed with crystallization solution containing 0.2 M potassium chloride, 0.1 M trisodium citrate, pH 5.5, and 37% v/v pentaerythritol propoxylate, 4°C, X-ray crystal structure determination and analysis, Dol55-P-Man structure modeling [Gandini 2017]; structures of DPMS, in complex with nucleotide Mg2+, donor GDP-mannose, and glycolipid product. Substrate binding and product release are orchestrated by an interplay between juxtamembrane interface helices, donor, metal ion and acceptor. Displacement and conformational changes of the juxtamembrane interface helices, most pronouncedly of IFH2, enable entry of the dolichol-phosphate acceptor between IFH1 and IFH2, and docking of its phosphate group at Ser135 (assisted by Arg117 and Arg131), which is located immediately below the mannosyl to be transferred. The acceptor-induced changes in the juxtamembrane interface helices lead to disruption of the A-loop interaction network at the DXD motif and dislodgement of the A-loop. Collapse of the interaction network and opening of the A-loop coincides with concomitant loss of metal ion and attack by the pre-activated nucleophilic dolichol phosphate oxygen on the mannosyl C1 atom [Gandini 2017]
Cloning in Pyrococcus furiosus: recombinant expression of His-tagged wild-type and mutant DELTA230-352 DPMS enzymes in Escherichia coli strain C41(DE3) [Gandini 2017]
Purification in Pyrococcus furiosus: recombinant His-tagged wild-type and mutant enzymes from Escherichia coli strain C41(DE3) membranes by solubilization with 1% n-dodecyl-beta-D-maltoside in presence of 5% v/v glycerol, nickel affinity chromatography, followed by gel filtration and ultrafiltration. Mutant variant DELTA230-352 is prepared as two fractions, one purified from the membrane fraction (DELTA230-352 m) and one from the aqueous phase (DELTA230-352 s) [Gandini 2017]
Names used in Pyrococcus furiosus: Dol-PMan synthase [Gandini 2017]; dolichylphosphate mannose synthase [Gandini 2017]; DPMS [Gandini 2017]; PF0058 [Gandini 2017]; PfDPMS [Gandini 2017]

Protein in Acanthamoeba castellanii: studied in [Carlo 1979]
Substrates and products in Acanthamoeba castellanii: GDPmannose + dolichyl phosphate -> GDP + dolichyl D-mannosyl phosphate [Carlo 1979]
Metals and ions in Acanthamoeba castellanii: Co2+ (less efficient in activation than Mn2+) [Carlo 1979]; Mg2+ (less efficient than Mn2+ in activation) [Carlo 1979]; Mn2+ (divalent cation required, maximal activity with Mn2+) [Carlo 1979]
Inhibitors (-) in Acanthamoeba castellanii: CuSO4 [Carlo 1979]; GDP (0.01 mM, 81% inhibition) [Carlo 1979]; GDP-D-glucose (0.01 mM, 50% inhibition) [Carlo 1979]; GMP (1 mM, 84% inhibition; competitive) [Carlo 1979]; HgCl2 [Carlo 1979]
KM in Acanthamoeba castellanii: 0.00025 mM for GDPmannose [Carlo 1979]; 0.0033 mM for dolichyl phosphate [Carlo 1979]
Source tissue in Acanthamoeba castellanii: cell culture [Carlo 1979]; cell culture (encysting) [Carlo 1979]; cyst [Carlo 1979]
pH optimum in Acanthamoeba castellanii: 7 [Carlo 1979]
pH range in Acanthamoeba castellanii: 5.8-8 (pH 5.8: about 35% of maximal activity, pH 8.0: about 60% of maximal activity) [Carlo 1979]
Temperature optimum in Acanthamoeba castellanii: 27 °C [Carlo 1979]
Temperature range in Acanthamoeba castellanii: 15-35 °C (15°C: about 60% of maximal activity, 35°C: about 30% of maximal activity) [Carlo 1979]
Storage in Acanthamoeba castellanii: -20°C, loss of a third of the activity after 2 weeks [Carlo 1979]; -70°C, 2 weeks, no loss of activity [Carlo 1979]; 0°C, 3 days, 50% loss of activity [Carlo 1979]

Protein in Bos taurus: studied in [Baksi 2008, Baksi 2009]
Substrates and products in Bos taurus: GDP-mannose + dolichyl phosphate -> GDP + dolichyl D-mannosyl phosphate [Baksi 2008]
Metals and ions in Bos taurus: Mg2+ [Baksi 2008]
Activators (+) in Bos taurus: 8-bromo-cAMP (capillary endothelial cells treated with the cAMP enhancer 8-bromo-cAMP show a 20% and 30% higher activity after 24h and 32h, respectively) [Baksi 2008]
Function in Bos taurus: physiological function (overexpression of DPMS accelerates angiogenesis, a higher rate of cellular proliferation in DPMS overexpressing cells compared to the pEGFP-N1 vector and the parental cells) [Baksi 2009]
Expression in Bos taurus: up-regulated (capillary endothelial cells harboring DPMS overexpressing plasmid express DPMS higher than pEGFP-N1 vector and the parental cells) [Baksi 2009]
Localisation in Bos taurus: membrane (DPMS has one membrane spanning region) [Baksi 2009]
Source tissue in Bos taurus: endothelial cell [Baksi 2008]; adrenal medulla (capillary endothelial cell) [Baksi 2009]
Post-translational modification in Bos taurus: phosphoprotein (alignment of the amino acid sequence of bDPM1 with that of Homo sapiens, Schizosaccharomyces pombe, Saccharomyces cerevisiae and Ustilago maydis indicates the presence of a cAMP-dependent phosphorylation motif) [Baksi 2008]
Subunits in Bos taurus: x * 33000, recombinant His-tag DPMS, SDS-PAGE [Baksi 2009]
Molecular weight in Bos taurus: 33000 Da (x * 33000, recombinant His-tag DPMS, SDS-PAGE) [Baksi 2009]
pH optimum in Bos taurus: 7 (assay at) [Baksi 2008]
Temperature optimum in Bos taurus: 37 °C (assay at) [Baksi 2008]
Cloning in Bos taurus: DPMS (KB-3) gene cloned into the pcDNA3.1/His A vector at the KpnI and XhoI site and transformed into DH5alpha cells. Cloned into Xho I and BamH I sites of pEGFP-N1 to obtain pEGFP-N1-DPMS overexpression plasmid. Transfection of capillary endothelial cells with pEGFP-N1-DPMS overexpression plasmid and pEGFP-N1 vector [Baksi 2009]
Purification in Bos taurus: His-tag fusion protein purified using ProBond purification system, more than 97% pure [Baksi 2009]
Application in Bos taurus: medicine (increased DPMS activity through protein phosphorylation is a driving force for angiogenesis) [Baksi 2008]
Names used in Bos taurus: bDPM1 [Baksi 2008]; DPMS [Baksi 2008, Baksi 2009]; mannosylphospho dolichol synthase [Baksi 2008, Baksi 2009]

Protein in Mus musculus: studied in [Gasnier 1992, Gasnier 1989, Gasnier 1987]
Substrates and products in Mus musculus: GDPmannose + dolichyl phosphate -> GDP + dolichyl D-mannosyl phosphate [Gasnier 1992, Gasnier 1989, Gasnier 1987]
Metals and ions in Mus musculus: Mg2+ (stimulation by addition of divalent cations, maximal stimulation at 5 mM) [Gasnier 1987]; Mn2+ (stimulation by divalent cation, Mn2+ is less effective than Mg2+) [Gasnier 1987]
Activators (+) in Mus musculus: lysophosphatidylcholine (activates) [Gasnier 1987]; phosphatidylcholine (activates) [Gasnier 1987]; sphingomyelin (activates) [Gasnier 1987]
Inhibitors (-) in Mus musculus: GDP (0.1 mM, 75% inhibition) [Gasnier 1987]; GMP (1 mM, 75% inhibition) [Gasnier 1987]
KM in Mus musculus: 0.00133 mM for GDPmannose [Gasnier 1987]
Specific activity in Mus musculus: 0.0016 µmol/min/mg [Gasnier 1992]
Localisation in Mus musculus: mitochondrion (cytosolic face of the outer membrane) [Gasnier 1992]; mitochondrion (outer membrane) [Gasnier 1989, Gasnier 1987]
Source tissue in Mus musculus: liver [Gasnier 1992, Gasnier 1989, Gasnier 1987]
Subunits in Mus musculus: x * 30000, SDS-PAGE [Gasnier 1992]
Molecular weight in Mus musculus: 30000 Da (x * 30000, SDS-PAGE) [Gasnier 1992]
pH optimum in Mus musculus: 6.1 (Mes buffer or sodium/potassium phosphate buffer) [Gasnier 1987]
Storage in Mus musculus: 4°C, stable for more than 24 h [Gasnier 1992]; 4°C, enzyme is relatively stable when stored overnight in phosphate buffer and retains full activity when stored within liposomes [Gasnier 1987]

Protein in Trypanosoma brucei: studied in [Smith 2009]
Substrates and products in Trypanosoma brucei: GDP-mannose + dolichyl phosphate -> GDP + dolichyl D-mannosyl phosphate [Smith 2009]; glycosylphosphatidylinositol anchor biosynthesis [Smith 2009]
Inhibitors (-) in Trypanosoma brucei: DPMS inhibitors prevent the biosynthesis of glycosylphosphatidylinositol anchors, and possess trypanocidal activity against live trypanosomes [Smith 2009]; [(5Z)-4-oxo-5-(phenylmethylidene)-2-thioxo-1,3-thiazolidin-3-yl]acetic acid (42% residual DPMS activity in the presence of 1 mM) [Smith 2009]; [(5Z)-5-[(2-hydroxyphenyl)methylidene]-4-oxo-2-thioxo-1,3-thiazolidin-3-yl]acetic acid (23% residual DPMS activity in the presence of 1 mM. Does not affect dolichyl D-mannosyl phosphate production in the cell-free system, but potently inhibits formation of mannosylated glycosylphosphatidylinositol intermediates) [Smith 2009]; [(5Z)-5-[(3-hydroxyphenyl)methylidene]-4-oxo-2-thioxo-1,3-thiazolidin-3-yl]acetic acid (90% residual DPMS activity in the presence of 1 mM) [Smith 2009]; [(5Z)-5-[(4-chlorophenyl)methylidene]-4-oxo-2-thioxo-1,3-thiazolidin-3-yl]acetic acid (86% residual DPMS activity in the presence of 1 mM) [Smith 2009]; [(5Z)-5-[(4-cyanophenyl)methylidene]-4-oxo-2-thioxo-1,3-thiazolidin-3-yl]acetic acid (73% residual DPMS activity in the presence of 1 mM) [Smith 2009]; [(5Z)-5-[(4-ethynylphenyl)methylidene]-4-oxo-2-thioxo-1,3-thiazolidin-3-yl]acetic acid (94% residual DPMS activity in the presence of 1 mM) [Smith 2009]; [(5Z)-5-[(4-hydroxyphenyl)methylidene]-4-oxo-2-thioxo-1,3-thiazolidin-3-yl]acetic acid (70% residual DPMS activity in the presence of 1 mM. Abolishes the formation of dolichyl D-mannosyl phosphate almost completely, and significantly reduces the formation of downstream glycosylphosphatidylinositol intermediates) [Smith 2009]; [(5Z)-5-[[3,4-bis(benzyloxy)phenyl]methylidene]-4-oxo-2-thioxo-1,3-thiazolidin-3-yl]acetic acid (20% residual DPMS activity in the presence of 1 mM. Abolishes the formation of dolichyl D-mannosyl phosphate almost completely, and significantly reduces the formation of downstream glycosylphosphatidylinositol intermediates) [Smith 2009]; [(5Z)-5-[[3-(benzyloxy)phenyl]methylidene]-4-oxo-2-thioxo-1,3-thiazolidin-3-yl]acetic acid (23% residual DPMS activity in the presence of 1 mM) [Smith 2009]; [(5Z)-5-[[4-(benzyloxy)phenyl]methylidene]-4-oxo-2-thioxo-1,3-thiazolidin-3-yl]acetic acid (10% residual DPMS activity in the presence of 1 mM. Does not affect dolichyl D-mannosyl phosphate production in the cell-free system, but potently inhibits formation of mannosylated glycosylphosphatidylinositol intermediates) [Smith 2009]
Cloning in Trypanosoma brucei: full-length DPMS expressed in Escherichia coli [Smith 2009]
Application in Trypanosoma brucei: drug development (inhibition of DPMS is a promising strategy for the development of anti-trypanosomal agents. Thiazolidinones [(5Z)-5-[[4-(benzyloxy)phenyl]methylidene]-4-oxo-2-thioxo-1,3-thiazolidin-3-yl]acetic acid, [(5Z)-5-[[3,4-bis(benzyloxy)phenyl]methylidene]-4-oxo-2-thioxo-1,3-thiazolidin-3-yl]acetic acid and [(5Z)-5-[(2-hydroxyphenyl)methylidene]-4-oxo-2-thioxo-1,3-thiazolidin-3-yl]acetic acid in particular are promising candidates for further development because of their respective activities against trypanosomal DPMS and GPI anchor biosynthesis) [Smith 2009]
Names used in Trypanosoma brucei: dolicholphosphate mannose synthase [Smith 2009]; DPMS [Smith 2009]

Protein in Zea mays: L. inbred A636 [Riedell 1988]
Substrates and products in Zea mays: GDPmannose + dolichyl phosphate -> GDP + dolichyl D-mannosyl phosphate [Riedell 1988]
Metals and ions in Zea mays: Mg2+ (Km: 1.31 mM) [Riedell 1988]
Inhibitors (-) in Zea mays: GDP [Riedell 1988]; GMP [Riedell 1988]; tunicamycin [Riedell 1988]
Ki in Zea mays: 0.018 mM for GDP [Riedell 1988]; 0.235 mM for GMP [Riedell 1988]
KM in Zea mays: 0.00173 mM for GDPmannose [Riedell 1988]
Localisation in Zea mays: microsome [Riedell 1988]
Source tissue in Zea mays: cell culture [Riedell 1988]; endosperm [Riedell 1988]
pH optimum in Zea mays: 7 [Riedell 1988]
Stability in Zea mays: the enzyme is resistant to inactivation by incubation with trypsin unless Triton is present [Riedell 1988]

Protein in Candida albicans: studied in [Arroyo-Flores 1998, Arroyo-Flores 1995, Arroyo-Flores 2005]
Substrates and products in Candida albicans: GDPmannose + dolichyl phosphate -> GDP + dolichyl D-mannosyl phosphate [Arroyo-Flores 1998, Arroyo-Flores 1995]; GDP-mannose + dolichyl phosphate -> GDP + dolichyl D-mannosyl phosphate [Arroyo-Flores 2005]
Metals and ions in Candida albicans: Mg2+ (optimally stimulated, 1.7fold, by 10 mM) [Arroyo-Flores 1998]
Inhibitors (-) in Candida albicans: Ca2+ [Arroyo-Flores 1998]; Mn2+ [Arroyo-Flores 1998]
KM in Candida albicans: 0.00036 mM for GDPmannose [Arroyo-Flores 1995]
Post-translational modification in Candida albicans: phosphoprotein (the enzyme can be regulated by phosphorylation and dephosphorylation) [Arroyo-Flores 2005]
pH optimum in Candida albicans: 7.5-9.5 [Arroyo-Flores 1998]
Temperature optimum in Candida albicans: 20 °C [Arroyo-Flores 1998]
Names used in Candida albicans: dolichol phosphate mannose synthase [Arroyo-Flores 2005]; DPMS [Arroyo-Flores 2005]

Protein in Sus scrofa: studied in [Richards 1972, Yamamoto 2010]
Substrates and products in Sus scrofa: GDP-alpha-D-mannose + farnesyl phosphate -> GDP + farnesyl beta-D-mannosyl phosphate (less efficient than dolichol phosphate) [Richards 1972]; GDPmannose + cetyl phosphate -> GDP + cetyl D-mannosyl phosphate (less efficient than dolichol phosphate) [Richards 1972]; GDPmannose + dolichyl phosphate <=> GDP + dolichyl D-mannosyl phosphate [Richards 1972]
Expression in Sus scrofa: down-regulated (compared with the mock line, the temporary PEC(Z)/PB lines show a decreased mRNA expression for D-P-M and a clear destruction of porcine endogenous retrovirus infectivity to human cells in the Lac Z pseudotype assay. Compared with parental and mock cells, all PEC(Z)/PB cells transfected with siRNA show a decreased mRNA expression for the D-P-M by one-fifth) [Yamamoto 2010]
Localisation in Sus scrofa: endoplasmic reticulum [Richards 1972]
Source tissue in Sus scrofa: liver [Richards 1972, Yamamoto 2010]
Cloning in Sus scrofa: cDNA fragments containing the start and stop codons amplified and subcloned into the EcoRV site of the pBluescript II SK(-) cloning vector [Yamamoto 2010]
Application in Sus scrofa: medicine (D-P-M enzyme activity represents a potentially useful approach to address the problem of porcine endogenous retrovirus infections in clinical xenotransplantations) [Yamamoto 2010]
Names used in Sus scrofa: D-P-M [Yamamoto 2010]; dolichyl-phosphate mannosyltransferase [Yamamoto 2010]

Protein in Arabidopsis thaliana: ecotype Columbia [Jadid 2011]
Substrates and products in Arabidopsis thaliana: GDP-mannose + dolichyl phosphate -> GDP + dolichyl D-mannosyl phosphate [Jadid 2011]; two binding proteins, DPMS2 and DPMS3 serve as membrane anchors for DPMS1 or provide catalytic assistance. Recombinant DPMS1 alone does not catalyze dolichyl D-mannosyl phosphate synthesis [Jadid 2011]
Function in Arabidopsis thaliana: malfunction (loss-of-function mutations and RNA interference-mediated reduction of DPMS1 expression in Arabidopsis causes a wrinkled seed coat phenotype and most remarkably enhanced hypersensitivity to ammonium that is manifested by extensive chlorosis and a strong reduction of root growth) [Jadid 2011]; physiological function (overexpression of DPMS1 in Arabidopsis thaliana results in disorganized stem morphology and vascular bundle arrangements, wrinkled seed coat, and constitutive ER stress response) [Jadid 2011]
Localisation in Arabidopsis thaliana: endoplasmic reticulum [Jadid 2011]; membrane [Jadid 2011]
Source tissue in Arabidopsis thaliana: leaf [Jadid 2011]
Purification in Arabidopsis thaliana: DEAE-cellulose column chromatography, gel filtration [Jadid 2011]
Names used in Arabidopsis thaliana: Dol-P-Man synthase1 [Jadid 2011]; DPMS1 [Jadid 2011]

Protein in Trichoderma reesei: QM 9414 [Kruszewska 1991]; studied in [Kruszewska 1994, Kruszewska 1996]
Substrates and products in Trichoderma reesei: GDPmannose + dolichyl phosphate -> GDP + dolichyl D-mannosyl phosphate [Kruszewska 1991, Kruszewska 1994, Kruszewska 1996]
Activators (+) in Trichoderma reesei: the activity of dolichyl-phosphate beta-D-mannosyltransferase is subject to activation by a cAMP-dependent protein kinase in vitro [Kruszewska 1991]; the enzyme is activated by cAMP-dependent protein kinase [Kruszewska 1996]
Localisation in Trichoderma reesei: microsome [Kruszewska 1991]; membrane [Kruszewska 1996]
Post-translational modification in Trichoderma reesei: phosphoprotein (the enzyme contains a potential site for phosphorylation by cAMP-dependent protein kinase) [Kruszewska 1996]
Storage in Trichoderma reesei: during solubilization the enzyme is stabilized by the presence of lipophilic substrate dilochylphosphate and phospholipids as well as by protease inhibitors [Kruszewska 1996]
Purification in Trichoderma reesei: one-step purification [Kruszewska 1996]

Protein in Thermoplasma acidophilum: studied in [Zhu 1996]
Substrates and products in Thermoplasma acidophilum: GDPmannose + C55-polyisoprenol -> GDP + D-mannosyl-C55-polyisopropenol [Zhu 1996]; GDPmannose + dolichyl phosphate -> GDP + dolichyl D-mannosyl phosphate [Zhu 1996]
Metals and ions in Thermoplasma acidophilum: Mg2+ (stimulated by MgCl2, optimal concentration: 20 mM) [Zhu 1996]
Inhibitors (-) in Thermoplasma acidophilum: Amphomycin [Zhu 1996]
KM in Thermoplasma acidophilum: 0.0026 mM for dolichyl phosphate [Zhu 1996]
Subunits in Thermoplasma acidophilum: x * 42000, SDS-PAGE under reducing conditions [Zhu 1996]
Molecular weight in Thermoplasma acidophilum: 42000 Da (x * 42000, SDS-PAGE under reducing conditions) [Zhu 1996]
pH optimum in Thermoplasma acidophilum: 6 [Zhu 1996]
Storage in Thermoplasma acidophilum: -20°C, phosphate buffer, pH 6.0, 20 mM Mg2+, 0.2% polidocanol, 20% glycerol, stable for 2 weeks [Zhu 1996]

Protein in Homo sapiens: DPM1 (O60762) [Colussi 1997]; studied in [Maeda 2000]; DPM1 (O60762), DPM3 (Q9P2X0) (O60762 i.e. subunit Dpm1, Q9P2X0 i.e. subunit Dpm3) [Labeau 2020]
Substrates and products in Homo sapiens: GDPmannose + dolichyl phosphate -> GDP + dolichyl D-mannosyl phosphate [Colussi 1997, Maeda 2000]
Function in Homo sapiens: physiological function (subunits Dpm1 and Dpm3 function as host dependency factors for Dengue virus and other related flaviviruses such as Zika virus. Mutation in the DXD motif of Dpm1, which is essential for its catalytic activity, abolishes DPMS-mediated Dengue virus infection. Genetic ablation of mannosyltransferase ALG3 renders cells poorly susceptible to Dengue virus. In cells deficient for DPMS activity, viral RNA amplification is hampered and truncated oligosaccharides are transferred to the viral precursor of the M protein and E glycoproteins, affecting their proper folding) [Labeau 2020]
Source tissue in Homo sapiens: HAP-1 cell [Labeau 2020]
Subunits in Homo sapiens: enzyme consists of three subunits: DPM1, DPM2 and DPM3. DPM3 is stabilized by DPM2 and DPM3, in turn stabilizes the catalytic subunit DPM1 [Maeda 2000]
Cloning in Homo sapiens: gene can complement a lethal null mutation in Schizosaccharomyces pombe [Colussi 1997]
Application in Homo sapiens: medicine (subunits Dpm1 and Dpm3 function as host dependency factors for Dengue virus and other related flaviviruses such as Zika virus. Mutation in the DXD motif of Dpm1, which is essential for its catalytic activity, abolishes DPMS-mediated Dengue virus infection. Genetic ablation of mannosyltransferase ALG3 renders cells poorly susceptible to Dengue virus. In cells deficient for DPMS activity, viral RNA amplification is hampered and truncated oligosaccharides are transferred to the viral precursor of the M protein and E glycoproteins, affecting their proper folding) [Labeau 2020]

Protein in Plasmodium falciparum: studied in [Shams-Eldin 2008]
Variants in Plasmodium falciparum: cloned Pfdpm1 gene fails to complement a Saccharomyces cerevisiae mutant indicating that the parasite gene does not belong to the bakerยs yeast group. Furthermore, Pfdpm1 is unable to complement a mouse mutant deficient in DPM but efficiently complements the Schizosaccharomyces pombe fission yeast mutant, indicating a difference between fission yeast and mammalian DPM genes [Shams-Eldin 2008]
Cloning in Plasmodium falciparum: expressed in Escherichia coli [Shams-Eldin 2008]
Names used in Plasmodium falciparum: dolichol phosphate mannose synthase [Shams-Eldin 2008]; DPM [Shams-Eldin 2008]; Pfdpm1 [Shams-Eldin 2008]

Protein in synthetic construct: studied in [Zhang 2010]
Function in synthetic construct: physiological function (high level of expression of (GlcNAc-beta-(1,4)-GlcNAc) 1-4-beta-GlcNAc-NeuAc glycans on the external surface of the capillary endothelial cells overexpressing DPMS. Increased cellular proliferation and accelerated healing of the wound induced by mechanical stress of the DPMS-overexpressing clone unequivocally supports a role of DPMS in angiogenesis) [Zhang 2010]
Expression in synthetic construct: up-regulated (the DPMS-overexpressing clone has a high level of DPMS mRNA, expresses nearly 4times more DPMS protein than the clone transfected with pEGFP-N1 vector only and has 108% higher DPMS activity than the vector control) [Zhang 2010]
Cloning in synthetic construct: capillary endothelial cell clone overexpressing the gene encoding DPMS [Zhang 2010]
Names used in synthetic construct: DPMS [Zhang 2010]; mannosylphosphodolichol synthase [Zhang 2010]

Protein in Haloferax volcanii: studied in [Calo 2011]
Subunits in Haloferax volcanii: x * 85000, Clostridium thermocellum cellulose-binding domain-fusion protein, SDS-PAGE [Calo 2011]
Molecular weight in Haloferax volcanii: 85000 Da (x * 85000, Clostridium thermocellum cellulose-binding domain-fusion protein, SDS-PAGE) [Calo 2011]
Names used in Haloferax volcanii: AglD [Calo 2011]; dolichol phosphate mannose synthase [Calo 2011]

Protein in Danio rerio: dpm1 (Q6DEJ9), dpm2 (Q561S6), dpm3 (Q1LXA2) (Q6DEJ9 i.e. subunit Dpm1, Q561S6 i.e. regulatory protein Dpm2, Q1LXA2 i.e. subunit Dpm3) [Marchese 2016]
Function in Danio rerio: physiological function (transient depletion of the Dpm genes, the resulting morphant embryos show early death, muscle disorganization, low dolichol-phosphate mannose synthase complex activity, and increased levels of apoptotic nuclei, together with hypoglycosylated alpha-dystroglycan in muscle fibers) [Marchese 2016]
Source tissue in Danio rerio: hindbrain [Marchese 2016]; midbrain [Marchese 2016]; somite [Marchese 2016]

References:
[Riedell 1988] Riedell, W.E.; Miernyk, J.A. Glycoprotein synthesis in maize endosperm cells. The nucleoside diphosphate-sugar:dolichol-phosphate glycosyltransferase (1988), Plant Physiol., 87, 420-426.
[Richards 1972] Richards, J.B.; Hemming, F.W. The transfer of mannose from guanosine diphosphate mannose to dolichol phosphate and protein by pig liver endoplasmic reticulum (1972), Biochem. J., 130, 77-93.
[Gasnier 1992] Gasnier, F.; Rousson, R.; Lerme, F.; Vaganay, E.; Louisot, P.; Gateau-Roesch, O. Mitochondrial dolichyl-phosphate mannose synthase. Purification and immunogold localization by electron microscopy (1992), Eur. J. Biochem., 206, 853-858.
[Gasnier 1989] Gasnier, F.; Louisot, P.; Gateau-Roesch, O. Topological orientation of mitochondrial GDPmannose: dolichyl-monophosphate mannosyltransferase in the outer membrane (1989), Biochim. Biophys. Acta, 980, 339-347.
[Kruszewska 1991] Kruszewska, J.; Palamarczyk, G.; Kubicek, C.P. Mannosyl-phospho-dolichol synthase from Trichoderma reesei is activated by protein kinase dependent phosphorylation in vitro (1991), FEMS Microbiol. Lett., 80, 81-86.
[Gasnier 1987] Gasnier, F.; Morelis, R.; Louisot, P.; Gateau, O. Purification and properties of a mannosyltransferase solubilized from mitochondrial outer membranes (1987), Biochim. Biophys. Acta, 925, 297-304.
[Carlo 1979] Carlo, P.L.; Villemez, C.L. Solubilization and properties of polyprenyl phosphate: GDP-D-mannose mannosyl transferase (1979), Arch. Biochem. Biophys., 198, 117-123.
[Colussi 1997] Colussi, P.A.; Taron, C.H.; Mack, J.C.; Orlean, P. Human and Saccharomyces cerevisiae dolichol phosphate mannose synthases represent two classes of the enzyme, but both function in Schizosaccharomyces pombe (1997), Proc. Natl. Acad. Sci. USA, 94, 7873-7878.
[Maeda 2000] Maeda, Y.; Tanaka, S.; Hino, J.; Kangawa, K.; Kinoshita, T. Human dolichol-phosphate-mannose synthase consists of three subunits, DPM1, DPM2 and DPM3 (2000), EMBO J., 19, 2475-2482.
[Arroyo-Flores 1998] Arroyo-Flores, B.L.; Calvo-Mendez, C.; Flores-Carreon, A.; Lopez-Romero, E. Biosynthesis of glycoproteins in Candida albicans: solubilization and partial characterization of dolichol phosphate mannose synthase and protein mannosyl transferases (1998), Antonie van Leeuwenhoek, 73, 289-297.
[Arroyo-Flores 1995] Arroyo-Flores, B.L.; Calvo-Mendez, C.; Flores-Carreon, A.; Lopez-Romero, E. Biosynthesis of glycoproteins in Candida albicans: activity of dolichol phosphate mannose synthase and protein mannosylation in a mixed membrane fraction (1995), Microbiology, 141, 2289-2294.
[Kruszewska 1994] Kruszewska, J.; Kubicek, C.P.; Palamarczyk, G. Modulation of mannosylphosphodolichol synthase and dolichol kinase activity in Trichoderma, related to protein secretion (1994), Acta Biochim. Pol., 41, 331-337.
[Kruszewska 1996] Kruszewska, J.S.; Perlinska-Lenart, U.; Palamarczyk, G. Solubilization and one-step purification of mannosylphosphodolichol synthase from Trichoderma reesei (1996), Acta Biochim. Pol., 43, 397-401.
[Zhu 1996] Zhu, B.C.; Laine, R.A. Dolichyl-phosphomannose synthase from the archae Thermoplasma acidophilum (1996), Glycobiology, 6, 811-816.
[Arroyo-Flores 2005] Arroyo-Flores, B.L.; Calvo-Mendez, C.; Flores-Carreon, A.; Lopez-Romero, E. Biosynthesis of glycoproteins in the pathogenic fungus Candida albicans: activation of dolichol phosphate mannose synthase by cAMP-mediated protein phosphorylation (2005), FEMS Immunol. Med. Microbiol., 45, 429-434.
[Shams-Eldin 2008] Shams-Eldin, H.; de Macedo, C.S.; Niehus, S.; Dorn, C.; Kimmel, J.; Azzouz, N.; Schwarz, R.T. Plasmodium falciparum dolichol phosphate mannose synthase represents a novel clade (2008), Biochem. Biophys. Res. Commun., 370, 388-393.
[Baksi 2008] Baksi, K.; Tavarez-Pagan, J.J.; Martinez, J.A.; Banerjee, D.K. Unique structural motif supports mannosylphospho dolichol synthase: an important angiogenesis regulator (2008), Curr. Drug Targets, 9, 262-271.
[Zhang 2010] Zhang, Z.; Banerjee, A.; Baksi, K.; Banerjee, D. Mannosylphosphodolichol synthase overexpression supports angiogenesis (2010), Biocatal. Biotransform., 28, 90-98.
[Smith 2009] Smith, T.K.; Young, B.L.; Denton, H.; Hughes, D.L.; Wagner, G.K. First small molecular inhibitors of T. brucei dolicholphosphate mannose synthase (DPMS), a validated drug target in African sleeping sickness (2009), Bioorg. Med. Chem. Lett., 19, 1749-1752.
[Baksi 2009] Baksi, K.; Zhang, Z.; Banerjee, A.; Banerjee, D.K. Cloning and expression of mannosylphospho dolichol synthase from bovine adrenal medullary capillary endothelial cells (2009), Glycoconj. J., 26, 635-645.
[Yamamoto 2010] Yamamoto, A.; Nakatsu, S.; Kondo, A.; Asato, T.; Okabe, M.; Fukuzawa, M.; Miyagawa, S. A newly cloned pig dolichyl-phosphate mannosyl-transferase for preventing the transmission of porcine endogenous retrovirus to human cells (2010), Transpl. Int., 23, 424-431.
[Calo 2011] Calo, D.; Guan, Z.; Eichler, J. Glyco-engineering in Archaea: differential N-glycosylation of the S-layer glycoprotein in a transformed Haloferax volcanii strain (2011), Microb. Biotechnol., 4, 461-470.
[Jadid 2011] Jadid, N.; Mialoundama, A.S.; Heintz, D.; Ayoub, D.; Erhardt, M.; Mutterer, J.; Meyer, D.; Alioua, A.; Van Dorsselaer, A.; Rahier, A.; Camara, B.; Bouvier, F. Dolichol phosphate mannose synthase1 mediates the biogenesis of isoprenyl-linked glycans and influences development, stress response, and ammonium hypersensitivity in Arabidopsis (2011), Plant Cell, 23, 1985-2005.
[Marchese 2016] Marchese, M.; Pappalardo, A.; Baldacci, J.; Verri, T.; Doccini, S.; Cassandrini, D.; Bruno, C.; Fiorillo, C.; Garcia-Gil, M.; Bertini, E.; Pitto, L.; Santorelli, F.M. Dolichol-phosphate mannose synthase depletion in zebrafish leads to dystrophic muscle with hypoglycosylated alpha-dystroglycan (2016), Biochem. Biophys. Res. Commun., 477, 137-143 .
[Labeau 2020] Labeau, A.; Simon-Loriere, E.; Hafirassou, M.L.; Bonnet-Madin, L.; Tessier, S.; Zamborlini, A.; Dupre, T.; Seta, N.; Schwartz, O.; Chaix, M.; Delaugerre, C.; Amara, A.; Meertens, L. A genome-wide CRISPR-Cas9 screen identifies the dolichol-phosphate mannose synthase complex as a host dependency factor for dengue virus infection (2020), J. Virol., 94, e01751 .
[Gandini 2017] Gandini, R.; Reichenbach, T.; Tan, T.; Divne, C. Structural basis for dolichylphosphate mannose biosynthesis (2017), Nat. Commun., 8, 120 .